Pathway figure: DOTA: Deep Learning Optimal Transport Approach to Advance Drug Repositioning for Alzheimer’s Disease
Paper: DOTA: Deep Learning Optimal Transport Approach to Advance Drug Repositioning for Alzheimer’s Disease. Jacqueline Chyr, et al. Biomolecules. 2022 Feb;12(2):196. PMC8961573, F4

Caption: The human reactome of drug targets. The drug targets of the top 20 predicted drug candidates for AD treatment was analyzed and visualized with Reactome Pathway Browser. In the insert, the serotonin receptor pathway is shown as an example. The darker the edges are, the more enriched the top gene targets are.
